Compound: Coumestrol
KEGG compound C10205

[Properties]
- Formula: C15H8O5
- Exact mass: 268.0372
- Mol weight: 268.22

[Reactions]
- Anhydroglycinol <=> Coumestrol (R07726)

[Pathways]
- Isoflavonoid biosynthesis (map00943)
- Biosynthesis of phenylpropanoids (map01061)
- Biosynthesis of secondary metabolites (map01110)

[Classification]
- Lipids > PK  Polyketides > PK12 Flavonoids > PK1209 Coumestan flavonoids
- Phytochemical compounds > Flavonoids > Isoflavonoids > Coumestanes

[Cross-references]
- CAS: 479-13-0
- PubChem: 12391
- LIPIDMAPS: LMPK12090018
- KNApSAcK: C00002514
- PDB-CCD: CUE[PDBj]
- NIKKAJI: J9.392K
